homoserine dehydrogenase (EC 1.1.1.3): catalytic mechanism

Homoserine dehydrogenase belongs to the oxioreductase class of enzymes, although the residues implicated in catalysis are quite different from other enzymes within the class. It is involved in the NAD(P)H dependent reduction of L-aspartate semi-aldehyde to L homoserine, a pathway not found within the animal kingdom. The enzyme has therefore been targeted for the development of antimycotic drugs.
Reference protein: Homoserine dehydrogenase, HOM6 (P31116) of Saccharomyces cerevisiae (strain ATCC 204508 / S288c) (Baker's yeast)
Reaction: L-homoserine zwitterion (CHEBI:57476) + NAD(1-) (CHEBI:57540) => L-aspartic acid 4-semialdehyde betaine (CHEBI:537519) + hydron (CHEBI:15378) + NADH(2-) (CHEBI:57945)

Mechanism proposal 1 (rating 3 of 3): The NAD(P)H dependent reduction of L aspartate semi-aldehyde proceeds via hydride transfer. The hydride donating NAD(P)H cofactor is bound in the Rossmann fold, where enzyme-cofactor hydrogen bond interactions exist between cofactor phosphate moieties and sugar hydroxyl groups and the enzyme amide back bone groups. The amino substrate is thought to bind predominantly in the aldehyde rather than the hydrate form through hydrogen bond interactions with Asp 214, Glu 208, and a water molecule (460). The catalytic Lys 223 donates a proton to the developing alkoxide tetrahedral intermediate during hydride transfer. Asp 219 is key in positioning the catalytic residue, while the N terminal helix alpha J is important in stabilising the developing negative charge on the substrate carbonyl.
Step 1. 
References: Crystal structures of homoserine dehydrogenase suggest a novel catalytic mechanism for oxidoreductases. (PMID:10700284); Homoserine dehydrogenase from Saccharomyces cerevisiae: kinetic mechanism and stereochemistry of hydride transfer. (PMID:11341915); New phenolic inhibitors of yeast homoserine dehydrogenase. (PMID:15210149)

Catalytic residues:
- Asp219 (Asp219 in PDB 1ebf chain A, CATH 3.30.360.10): electrostatic stabiliser
- Lys223 (Lys223 in PDB 1ebf chain A, CATH 3.30.360.10): proton shuttle (general acid/base)
